Relations of Homo sapiens PDE11A in KEGG, through Pathway Commons
These relations were computed from reaction records, so a cited paper may support only one of the underlying steps.

PDE11A catalyses a step that precedes the step catalysed by ACSL4 [PMID 8884271, 9210593, 9419816, 10725373, 10872825, 10906126 and 14 more]; ACSM5; ACSS2; ADPGK; ASNS; ASS1; CARNS1; FBP1; HLCS; LIPT1; NADSYN1; PPCS; SEPHS1; SLC27A5.